# Naratriptan hydrochloride (JAN/USP)
KEGG drug D00674
Also called: Amerge (TN)

## Properties
Formula: C17H25N3O2S. HCl
Exact mass: 371.1434
Mol weight: 371.93

## Efficacy
Antimigraine, Vasoconstrictor, Serotonin receptor agonist

## Targets
HTR1B
HTR1D

## Pathways of the targets
Neuroactive ligand-receptor interaction (hsa04080)
Serotonergic synapse (hsa04726)

## Metabolism
Enzyme: CYP1A2, CYP2C9, CYP2D6, CYP2E1, CYP3A4, CYP3A5

## Class
Neuropsychiatric agent
DG01483  5-HT1A-receptor agonist
Analgesic
DG01484  5-HT1B-receptor agonist
DG01485  5-HT1D-receptor agonist
DG01518  5-HT1B/1D-receptor agonist
DG01943  Triptan
Metabolizing enzyme substrate
DG01892  CYP1A2 substrate
DG01642  CYP2C9 substrate
DG01644  CYP2D6 substrate
DG02855  CYP2E1 substrate
DG01633  CYP3A/CYP3A4 substrate
DG02913  CYP3A4 substrate
DG02925  CYP3A5 substrate

## Classification
Anatomical Therapeutic Chemical (ATC) classification > N NERVOUS SYSTEM > N02 ANALGESICS > N02C ANTIMIGRAINE PREPARATIONS > N02CC Selective serotonin (5HT1) agonists > N02CC02 Naratriptan
USP drug classification > Antimigraine Agents > Serotonin (5-HT) Receptor Agonists > Naratriptan
Therapeutic category of drugs in Japan > 2  Agents affecting individual organs > 21  Cardiovascular agents > 216  Vasoconstrictors > 2160  Vasoconstrictors
Drug groups > Neuropsychiatric agent > DG01483  5-HT1A-receptor agonist > DG00837  Naratriptan
Drug groups > Analgesic > DG01484  5-HT1B-receptor agonist > DG00837  Naratriptan
Drug groups > Analgesic > DG01485  5-HT1D-receptor agonist > DG00837  Naratriptan
Drug groups > Analgesic > DG01518  5-HT1B/1D-receptor agonist > DG00837  Naratriptan
Drug groups > Analgesic > DG01943  Triptan > DG00837  Naratriptan
Drug groups > Metabolizing enzyme substrate > DG01892  CYP1A2 substrate > DG00837  Naratriptan
Drug groups > Metabolizing enzyme substrate > DG01642  CYP2C9 substrate > DG00837  Naratriptan
Drug groups > Metabolizing enzyme substrate > DG01644  CYP2D6 substrate > DG00837  Naratriptan
Drug groups > Metabolizing enzyme substrate > DG02855  CYP2E1 substrate > DG00837  Naratriptan
Drug groups > Metabolizing enzyme substrate > DG01633  CYP3A/CYP3A4 substrate > DG02913  CYP3A4 substrate > DG00837  Naratriptan
Drug groups > Metabolizing enzyme substrate > DG02925  CYP3A5 substrate > DG00837  Naratriptan
Target-based classification of drugs > G Protein-coupled receptors > Rhodopsin family > Serotonin > HTR1B
Target-based classification of drugs > G Protein-coupled receptors > Rhodopsin family > Serotonin > HTR1D
New drug approvals in Japan [br08318.html] > Drugs with new active ingredients
Drug metabolizing enzymes and transporters [br08309.html] > Drug metabolizing enzymes

## Comment
Sumatriptan derivative
Therapeutic category: 2160
ATC code: N02CC02
Chemical structure group: DG00837
Product (DG00837): D00674<JP/US>

## Cross-references
CAS: 143388-64-1
PubChem: 7847740
ChEBI: 7479
LigandBox: D00674
